Carnitine metabolism in Nocardiopsis dassonvillei (strain ATCC 23218 / DSM 43111 / CIP 107115 / JCM 7437 / KCTC 9190 / NBRC 14626 / NCTC 10488 / NRRL B-5397 / IMRU 509) (Actinomadura dassonvillei)

Class: Amine and polyamine metabolism

Member: L-carnitine dehydrogenase, gene Ndas_1341, UniProt D7B2S5, EC 1.1.1.108
  carnitine + NAD(+) = 3-dehydrocarnitine + NADH + H(+) [RHEA:19265]
  Location: Cytoplasm
  Function: Catalyzes the NAD(+)-dependent oxidation of L-carnitine to 3-dehydrocarnitine.
  Evidence for the pathway: by sequence model
